HEY1 (hes related family bHLH transcription factor with YRPW motif 1)
Homo sapiens, CollecTRI

Content: signed transcription factor to target gene interactions collected from curated and text-mined resources

Activated targets (2):
- OCLN (occludin): GEREDB, TRRUST; PMID 17028039
- RUNX2 (RUNX family transcription factor 2): GEREDB; PMID 18986983

Repressed targets (14):
- ID1 (inhibitor of DNA binding 1): GEREDB; PMID 14739937
- SLC6A3 (solute carrier family 6 member 3): GEREDB; PMID 15749835, 16998899
- CDKN1C (cyclin dependent kinase inhibitor 1C): ExTRI, NTNU curated, Pavlidis2021; PMID 25005473
- COL2A1 (collagen type II alpha 1 chain): ExTRI, GEREDB, HTRI; PMID 18759300
- GATA4 (GATA binding protein 4): ExTRI, TRRUST; PMID 16199874
- ACAN (aggrecan): GEREDB; PMID 18759300
- MEF2C (myocyte enhancer factor 2C): SIGNOR; PMID 19917614
- MYOG (myogenin): ExTRI, SIGNOR; PMID 11279181, 19917614
- PROX1 (prospero homeobox 1): ExTRI, TRRUST; PMID 22719258
- GATA6 (GATA binding protein 6): ExTRI, TRRUST; PMID 16199874
- IL6 (interleukin 6): GEREDB; PMID 18976936
- BMP2 (bone morphogenetic protein 2): ExTRI, TRRUST; PMID 21945409
- KDR (kinase insert domain receptor): ExTRI, GEREDB, TRRUST; PMID 16782059, 17028039, 18694572
- ACTA2 (actin alpha 2, smooth muscle): TRRUST; PMID 18239137

Targets with no sign in the literature, counted as activated by default (18):
- ACVR1 (activin A receptor type 1): ExTRI; PMID 24047559
- AR (androgen receptor): ExTRI; PMID 15684393
- ATXN1L (ataxin 1 like): ExTRI; PMID 21475249
- EFNB2 (ephrin B2): ExTRI; PMID 12814948
- H2BC11 (H2B clustered histone 11): ExTRI; PMID 23637834
- HES1 (hes family bHLH transcription factor 1): ExTRI; PMID 17611704
- HES3 (hes family bHLH transcription factor 3): ExTRI; PMID 17611704
- HES5 (hes family bHLH transcription factor 5): ExTRI; PMID 17611704
- HEY1 (hes related family bHLH transcription factor with YRPW motif 1): ExTRI; PMID 16678790, 19369342, 19802006
- MDM2 (MDM2 proto-oncogene): ExTRI; PMID 14990790
- NEURL1 (neuralized E3 ubiquitin protein ligase 1): ExTRI; PMID 20847082
- NFATC1 (nuclear factor of activated T cells 1): ExTRI; PMID 22457635
- NOTCH1 (notch receptor 1): ExTRI; PMID 22172337
- NOTCH2 (notch receptor 2): ExTRI; PMID 22172337
- NOTCH4 (notch receptor 4): ExTRI; PMID 12814948
- RBFOX2 (RNA binding fox-1 homolog 2): ExTRI; PMID 16678790, 19369342
- SOST (sclerostin): ExTRI; PMID 21890009
- TRA2B (transformer 2 beta homolog): ExTRI; PMID 14990790
